Equation: 7,8-dihydroneopterin 3'-triphosphate = glycolaldehyde triphosphate + 6-hydroxymethyl-7,8-dihydropterin
Left side:
- 7,8-dihydroneopterin 3'-triphosphate [7,8-dihydroneopterin 3'-triphosphate(4−)]: CHEBI:58462; formula C9H12N5O13P3, charge -4; SMILES Nc1nc2c(c(=O)[nH]1)N=C([C@H](O)[C@H](O)COP(=O)([O-])OP(=O)([O-])OP(=O)([O-])[O-])CN2
Right side:
- glycolaldehyde triphosphate [glycolaldehyde triphosphate(4−)]: CHEBI:136833; formula C2H3O11P3, charge -4; SMILES O=CCOP(=O)([O-])OP(=O)([O-])OP(=O)([O-])[O-]
- 6-hydroxymethyl-7,8-dihydropterin [2-amino-6-(hydroxymethyl)-7,8-dihydropteridin-4-one]: CHEBI:44841; formula C7H9N5O2, charge 0; SMILES Nc1nc2c(c(=O)[nH]1)N=C(CO)CN2
Reaction SMILES (left to right): NC1=NC2=C(N=C([C@H](O)[C@H](O)COP(=O)([O-])OP(=O)([O-])OP(=O)([O-])[O-])CN2)C(=O)N1>>[H]C(=O)COP(=O)([O-])OP(=O)([O-])OP(=O)([O-])[O-].NC1=NC2=C(N=C(CO)CN2)C(=O)N1
Status: approved, chemically balanced.

Literature: PMID:18805734, PMID:19395485, PMID:18093090

Enzyme classification: EC 4.1.2.60, dihydroneopterin triphosphate aldolase
Cross-references: MetaCyc RXN-18377; KEGG R11719
Rhea entry RHEA:52772.
